FBXO44 (F-box protein 44)
Signalling relations curated in SPIKE. Organism: Homo sapiens.

- Interacts with: SKP1 [PMID 19159283]